MNXR182634: Digalactosyldiacylglycerol synthase

Reaction: UDP (MNXM1102128) + 1-18:1-2-16:0-digalactosyldiacylglycerol (MNXM13871) = UDP-alpha-D-galactose (MNXM1104754) + 1-18:3-2-16:1-monogalactosyldiacylglycerol (MNXM7980)
Not balanced or not checked.
Compounds:
- UDP (MNXM1102128; chebi:58223), C9H11N2O12P2, charge -3, SMILES O=C1C=CN([C@@H]2O[C@H](COP(=O)([O-])OP(=O)([O-])[O-])[C@@H](O)[C@H]2O)C(=O)N1
- 1-18:1-2-16:0-digalactosyldiacylglycerol (MNXM13871; metacycM:CPD-8160), C49H90O15, charge 0, SMILES CCCCCCCC/C=C\CCCCCCCC(=O)OC[C@H](CO[C@@H]1O[C@H](CO[C@@H]2O[C@H](CO)[C@H](O)[C@H](O)[C@H]2O)[C@H](O)[C@H](O)[C@H]1O)OC(=O)CCCCCCCCCCCCCCC
- UDP-alpha-D-galactose (MNXM1104754; chebi:66914), C15H22N2O17P2, charge -2, SMILES O=C1C=CN([C@@H]2O[C@H](COP(=O)([O-])OP(=O)([O-])O[C@H]3O[C@H](CO)[C@H](O)[C@H](O)[C@H]3O)[C@@H](O)[C@H]2O)C(=O)N1
- 1-18:3-2-16:1-monogalactosyldiacylglycerol (MNXM7980; metacycM:CPD-8076), C43H74O10, charge 0, SMILES CC/C=C\C/C=C\C/C=C\CCCCCCCC(=O)OC[C@H](CO[C@@H]1O[C@H](CO)[C@H](O)[C@H](O)[C@H]1O)OC(=O)CCCCC/C=C\CCCCCCCC
EC numbers: 2.4.1.241 (digalactosyldiacylglycerol synthase)

The same reaction in each source database:
- ModelSEED rxn38944 (Digalactosyldiacylglycerol synthase; RXN-1225.c.chlamyexp.CPD-8076_CPD-8160): UDP-galactose + 6 H+ + 1-(9Z,12Z,15Z-octadecatrienoyl)-2-(7Z-hexadecenoyl)-3-O-beta-D-galactosyl-sn-glycerol = UDP + 1-18:1-2-16:0-digalactosyldiacylglycerol
